Hnrnpk: innate immunity interactions
Curated in InnateDB. Organism: Mus musculus.

Eed interacts with Hnrnpk (physical association). coimmunoprecipitation, stem cell, embryo, PMID 24457600; affinity chromatography technology, PMID 24457600